A compound

## Properties
- Formula: C43H50CoN4O16
- Exact mass: 937.2554
- Mol weight: 937.81

## Reactions
- Cobalt-precorrin 5A + H2O <=> this compound + Acetaldehyde (R07772, EC 3.7.1.12)
- this compound + S-Adenosyl-L-methionine <=> Cobalt-precorrin 6 + S-Adenosyl-L-homocysteine (R07773, EC 2.1.1.195)

## Pathways
- Porphyrin metabolism (map00860)
- Metabolic pathways (map01100)
- Biosynthesis of cofactors (map01240)

## Modules
- Cobalamin biosynthesis, anaerobic, uroporphyrinogen III => sirohydrochlorin => cobyrinate a,c-diamide (M00924)

This compound is Cobalt-precorrin 5B.
KEGG compound C16243

## Cross-references
- PubChem: 47205551
